Causal activity model. Organism: Mus musculus.

1. activity of Foxk2 [direct assay: PMID 38735474]
   is causally upstream of or within protein targeting [direct assay: PMID 38735474]

2. activity of Foxk2 [direct assay: PMID 38735474]
   is causally upstream of or within cellular respiration [direct assay: PMID 38735474]

3. activity of Fbxo24 [direct assay: PMID 38735474]
   is causally upstream of or within cellular respiration [direct assay: PMID 38735474]

4. activity of Foxk2 [direct assay: PMID 38735474]
   is causally upstream of or within response to Gram-negative bacterium [direct assay: PMID 38735474]

5. activity of Fbxo24 [direct assay: PMID 38735474]
   is causally upstream of or within step 6 (protein polyubiquitination) [direct assay: PMID 38735474]

6. protein polyubiquitination
   input: Foxk2 [PMID 38735474]

7. activity of Foxk2 [direct assay: PMID 38735474]
   occurs in: nucleus [PMID 38735474]

8. activity of Foxk2 [direct assay: PMID 38735474]
   occurs in: mitochondrion [PMID 38735474]

9. protein binding, enabled by Foxk2 [physical interaction: PMID 38735474]

10. protein binding, enabled by Fbxo24 [physical interaction: PMID 38735474]

Gene products: Fbxo24, Foxk2

Model: Fbxo24, Foxk2 mouse PMID:38735474